Reaction: G13056 + H2O <=> N-Acetyl-D-glucosamine + G10665
KEGG reaction R11316

[Equation]
G13056 + H2O <=> N-Acetyl-D-glucosamine + G10665

[Compounds]
* H2O (C00001, H2O)
* N-Acetyl-D-glucosamine (C00140, C8H15NO6)

[Enzymes]
* beta-N-acetylhexosaminidase (EC 3.2.1.52)

[Orthologs]
* hexosaminidase (HEXA_B, K12373): human HEXA, HEXB; Arabidopsis HEXO2, HEXO3, HEXO1
